Relations of Homo sapiens hydrogen donor in HumanCyc, through Pathway Commons
The pairs below are inferred automatically from reactions and complexes. Any citations are for those, not for the pair itself.

hydrogen donor is produced from (25R)-3alpha,7alpha,12alpha-trihydroxy-5beta-cholestan-26-oyl-CoA(4-); (25S)-3alpha,7alpha,12alpha-trihydroxy-5beta-cholestan-26-oyl-CoA(4-); (25S)-3alpha,7alpha-Dihydroxy-5beta-cholestanoyl-CoA; (R)-2-hydroxyglutarate(2-); (S)-2-hydroxyglutarate(2-); 3-oxo-5beta-steroid; aldehyde; all-trans-13,14-dihydroretinol; glycolate; taurine zwitterion.
hydrogen donor is used to produce (8S)-3',8-cyclo-7,8-dihydroguanosine 5'-triphosphate(4-); 25-hydroxycholesterol; 4-oxoglutaramate; 5'-deoxyadenosine; L-methionine zwitterion; ammonium; formate; hydrogen sulfide; selenide.
hydrogen donor reacts with 4-Imidazolone-5-propanoate(1-); L-selenocysteine zwitterion; S-adenosyl-L-methionine zwitterion; S-sulfanylglutathionate(1-); cholesterol; prostaglandin G1(1-); prostaglandin G2(1-).